Organisms with evidence: Acutodesmus obliquus, Chlamydomonas reinhardtii
Source: MetaCyc

Steps:
1. 2 reduced ferredoxin [iron-sulfur] cluster + 2 H+ <=> H2 + 2 oxidized ferredoxin [iron-sulfur] cluster (EC 1.12.7.2)
   enzyme: Fe hydrogenase, gene not recorded; activated by Fe-hydrogenase assembly protein
   enzyme: hydrogenase [Rhodospirillum rubrum], encoded by cooH (P31895) + cooU (P72319) + cooX (P72318) + cooL (P72317) + cooK (P77937) + cooM (P72316)
   enzyme: Ech hydrogenase [Methanosarcina barkeri], encoded by echA (O59652) + echB (O59653) + echC (O59654) + echD (O59655) + echE (O59656) + echF (O59657); cofactors: a [4Fe-4S] iron-sulfur cluster, Ni2+
   enzyme: hydrogenase [Pyrococcus furiosus], encoded by mbhN (Q8U0Z4) + mbhM (Rru_A1562) + mbhL (mll1367) + mbhK (RF_0565) + mbhJ (Q9V0S7), mbhA, mbhB, mbhC, mbhD, mbhE, mbhF, mbhG, mbhH, mbhI
   enzyme: hydrogenase, encoded by HYDA1
   enzyme: hydrogenase [Caldanaerobacter subterraneus], encoded by echA, echB, echC, echD, echE, echF

Genes (27): cooH, cooU, cooX, cooL, cooK, cooM, echA, echB, echC, echD, echE, echF, mbhN, mbhM, mbhL, mbhK, mbhJ, mbhA, mbhB, mbhC, mbhD, mbhE, mbhF, mbhG, mbhH, mbhI, HYDA1

This is the pathway hydrogen production VIII

Identifier: PWY-6785
Synonyms: photosynthetic hydrogen generation
Pathway class: Hydrogen Production
Part of: superpathway of photosynthetic hydrogen production
Expected taxonomic range: Chlorophyta; Cyanobacteriota
References: PMID 11102662, 15667259, 18245276, 17885762, 21376011, 10631256, 11706159, 16143840, 17721788, 21605544, 19846550, 11006346

Summary:
Background

Unicellular green algae can utilize molecular H2 in the dark to drive cellular metabolism, or evolve H2 in the light with electrons derived from the photosynthetic oxidation of water [PMID 11706159]. H2 is produced anaerobically when mitochondrial respiration is inhibited, and this permits electron flow through the electron transport chain with the concommitant generation of ATP [PMID 11102662].

Molecular oxygen suppresses expression of the genes associated with H2 production and also inhibits the hydrogenase enzyme, hence under aerobic conditions, H2 is not evolved [PMID 16143840]. A prior anaerobic incubation of the algae in the dark can remove this inhibition and induces expression of a [FeFe] hydrogenase. A subsequent illumination then drives H2 evolution for a short period of time, till the release of photosynthetic oxygen inhibits the process. Photosystem II (PSII) mediates the light driven reaction of splitting water molecules into H+ and oxygen.

About This Pathway

During eukaryotic photosynthesis, electron transport is driven by photons captured by the antenna proteins LHCII/LHCI bound to PSII and PSI respectively. Linear photosynthetic electron transport originating from water oxidation, proceeds via PSII, cytochrome b6-f and PSI to the chloroplast ferredoxin [PMID 21605544]. Ferredoxin can pass electrons to several further acceptors. Under aerobic conditions, most of the electrons are used to reduce NADP+ to NADPH by ferredoxin-NADP+ reductase (FNR). The NADPH is then consumed by reductive CO2 assimilation in the Calvin-Benson-Bassham cycle.

The catalytic site, also known as the "hydrogen cluster" (HC) of [FeFe] hydrogenase accepts electrons from reduced ferredoxin [PMID 10631256]. The HC generates molecular H2 utilizing protons as a sink for these high potential-energy electrons [PMID 17721788].

Under conditions that inhibit photosynthesis and generate anoxia, H2 production naturally occurs. This requires a fully active PSI for electron transfer to ferredoxin. PSII activity is partially inhibited by a block in turnover of the D1 protein causing a reduction in photosynthetic oxygen evolution [PMID 11006346]. However, PSII still retains a low level of water oxidation activity, which can feed some electrons into the electron transport chain. When the level of oxygen evolved by PSII drops below respiratory consumption, the cells switch to anaerobic metabolism and express the hydrogenase.

The majority of the electrons required for H2 evolution during anoxia come from the redox equivalents of fermentative metabolism. These are supplied into the electron transport chain by an NAD(P)H-plastoquinone-oxidoreductase through non-photochemical PQ reduction. Prior aerobic PSII activity is crucial for build up of the starch and protein required for this.

During prolonged fermentative metabolism in Chlamydomonas reinhardtii, formate and ethanol are generated. This creates alternate sources for reduced ferredoxin, which feeds directly into H2 production at the level of the [FeFe] hydrogenase.
